Chorismate biosynthesis in Nostoc sp. (strain PCC 7120 / SAG 25.82 / UTEX 2576)

Class: Metabolic intermediate biosynthesis

Sub-pathway: chorismate from D-erythrose 4-phosphate and phosphoenolpyruvate
Step 2 of 7: 3-dehydroquinate synthase, gene aroB (alr1924), UniProt Q8YVQ0, EC 4.2.3.4
  7-phospho-2-dehydro-3-deoxy-D-arabino-heptonate = 3-dehydroquinate + phosphate [RHEA:21968]
  Cofactors: NAD(+), Co(2+), Zn(2+)
  Location: Cytoplasm
  Evidence for the pathway: by sequence model
Step 3 of 7: 3-dehydroquinate dehydratase, gene aroQ (alr2782), UniProt Q8YTE0, EC 4.2.1.10
  3-dehydroquinate = 3-dehydroshikimate + H2O [RHEA:21096]
  Evidence for the pathway: by sequence model
Step 4 of 7: Shikimate dehydrogenase (NADP(+)), gene aroE (alr2057), UniProt Q8YVC1, EC 1.1.1.25
  shikimate + NADP(+) = 3-dehydroshikimate + NADPH + H(+) [RHEA:17737]
  Evidence for the pathway: by sequence model
Step 5 of 7: Shikimate kinase, gene aroK (alr1244), UniProt Q8YXG9, EC 2.7.1.71
  shikimate + ATP = 3-phosphoshikimate + ADP + H(+) [RHEA:13121]
  Cofactors: Mg(2+)
  Location: Cytoplasm
  Evidence for the pathway: by sequence model
Step 6 of 7: 3-phosphoshikimate 1-carboxyvinyltransferase, gene aroA (all5019), UniProt Q8YMB5, EC 2.5.1.19
  3-phosphoshikimate + phosphoenolpyruvate => 5-O-(1-carboxyvinyl)-3-phosphoshikimate + phosphate [RHEA:21256]
  Location: Cytoplasm
  Evidence for the pathway: by sequence model
Step 7 of 7: Chorismate synthase, gene aroC (all0797), UniProt Q8YYP9, EC 4.2.3.5
  5-O-(1-carboxyvinyl)-3-phosphoshikimate = chorismate + phosphate [RHEA:21020]
  Cofactors: FMNH2
  Function: Catalyzes the anti-1,4-elimination of the C-3 phosphate and the C-6 proR hydrogen from 5-enolpyruvylshikimate-3-phosphate (EPSP) to yield chorismate, which is the branch point compound that serves as the starting substrate for the three terminal pathways of aromatic amino acid biosynthesis. This reaction introduces a second double bond into the aromatic ring system.
  Evidence for the pathway: by sequence model
